Relations of Homo sapiens CDK6 in PhosphoSitePlus, through Pathway Commons

CDK6 changes the state of RB1 [PMID 1756735, 1826560, 1828392, 1828393, 1828394, 8246996 and 221 more]; RBL2 [PMID 9144196, 11157749, 12006580, 12435635, 19369195, 19413330 and 15 more].
CDK6 controls phosphorylation of CDKN1A [PMID 12058028, 12730199, 15964852, 16508017, 16964243, 18669648 and 16 more]; CDKN1B [PMID 10375532, 10781063, 10831586, 10931950, 11250155, 11425869 and 75 more]; CELF1 [PMID 18570922, 24151077, 26100016, 31383751]; EGLN2 [PMID 23186163, 23749302, 24719451, 26644182, 27251275]; ELAVL1 [PMID 17924679, 18220336, 18234856, 18593881, 18669648, 18847512 and 41 more]; FLNA [PMID 10775444, 12198493, 15024089, 15228085, 15302935, 16442073 and 72 more]; FOXM1 [PMID 15302935, 18669648, 19276368, 21712546, 22094256, 22424773 and 11 more]; NPM1 [PMID 12058066, 15190079, 16083285, 16912078, 17287340, 17535915 and 39 more]; PFKFB3 [PMID 18669648, 19690332, 20068231, 20071362, 20363803, 20393185 and 13 more]; PKM [PMID 16964243, 17287340, 18088087, 18187866, 18212344, 18578522 and 62 more]; RB1 [PMID 1756735, 8449399, 8626527, 8805225, 9003781, 9139732 and 210 more]; RBL2 [PMID 9144196, 11157749, 12006580, 12435635, 19369195, 19413330 and 15 more]; RPRM [PMID 36185355]; RUNX1 [PMID 8668214, 15475366, 16046550, 17015473, 17023045, 18003885 and 14 more]; TFE3 [PMID 27251275, 32662822]; TFEB [PMID 18669648, 19276368, 19651622, 19690332, 20068231, 20164059 and 26 more]; TSC2 [PMID 18669648, 22496350, 23186163, 23312004, 23749302, 24117733 and 6 more].
CDK6 has its phosphorylation controlled by CDK7 [PMID 7954814, 8139570, 16782892, 19075005, 19458076, 19487459 and 3 more].